Mitoxantrone
organism not stated, Comparative Toxicogenomics Database, MeSH D008942

Mitoxantrone results in decreased activity of protein:
- NR3C1 (PMID 19255438)

Interactions in context:
- 3-(4-chloro-3-nitrolphenyl)-1,2,3-oxadiazolium-5-olate inhibits the reaction [ABCG2 protein results in increased export of Mitoxantrone] (PMID 27417255)
- 3-(6-isobutyl-9-methoxy-1,4-dioxo-1,2,3,4,6,7,12,12a-octahydropyrazino(1',2'-1,6)pyrido(3,4-b)indol-3-yl)propionic acid tert-butyl ester inhibits the reaction [ABCG2 protein results in increased export of Mitoxantrone] (PMID 27417255, 30391378)
- 5-oxo-hexahydroquinoline analog inhibits the reaction [ABCG2 protein results in increased export of Mitoxantrone] (PMID 30391378)
- ABCG2 protein results in decreased susceptibility to Mitoxantrone (PMID 34780725)
- ABCG2 protein results in increased export of Mitoxantrone (PMID 27417255, 30391378, 34780725)
- dabrafenib inhibits the reaction [ABCG2 protein results in decreased susceptibility to Mitoxantrone] (PMID 34780725)
- dabrafenib inhibits the reaction [ABCG2 protein results in increased export of Mitoxantrone] (PMID 34780725)
